carnitine monooxygenase
Rhea reaction RHEA:55396

Enzyme classification: EC 1.14.13.239, carnitine monooxygenase
Equation: (R)-carnitine + NADH + O2 + H(+) = (3R)-3-hydroxy-4-oxobutanoate + trimethylamine + NAD(+) + H2O
Left side:
- (R)-carnitine: CHEBI:16347; formula C7H15NO3, charge 0; SMILES C[N+](C)(C)C[C@H](O)CC(=O)[O-]
- NADH [NADH(2−)]: CHEBI:57945; formula C21H27N7O14P2, charge -2; SMILES NC(=O)C1=CN([C@@H]2O[C@H](COP(=O)([O-])OP(=O)([O-])OC[C@H]3O[C@@H](n4cnc5c(N)ncnc54)[C@H](O)[C@@H]3O)[C@@H](O)[C@H]2O)C=CC1
- O2 [dioxygen]: CHEBI:15379; formula O2, charge 0; SMILES O=O
- H(+) [hydron]: CHEBI:15378; formula H, charge 1; SMILES [H+]
Right side:
- (3R)-3-hydroxy-4-oxobutanoate: CHEBI:138809; formula C4H5O4, charge -1; SMILES O=C[C@H](O)CC(=O)[O-]
- trimethylamine [trimethylammonium]: CHEBI:58389; formula C3H10N, charge 1; SMILES C[NH+](C)C
- NAD(+) [NAD(1−)]: CHEBI:57540; formula C21H26N7O14P2, charge -1; SMILES NC(=O)c1ccc[n+]([C@@H]2O[C@H](COP(=O)([O-])OP(=O)([O-])OC[C@H]3O[C@@H](n4cnc5c(N)ncnc54)[C@H](O)[C@@H]3O)[C@@H](O)[C@H]2O)c1
- H2O [water]: CHEBI:15377; formula H2O, charge 0; SMILES O
Reaction SMILES (left to right): C[N+](C)(C)C[C@H](O)CC(=O)[O-].NC(=O)C1=CN([C@@H]2O[C@H](COP(=O)([O-])OP(=O)([O-])OC[C@H]3O[C@@H](N4C=NC5=C4N=CN=C5N)[C@H](O)[C@@H]3O)[C@@H](O)[C@H]2O)C=CC1.O=O.[H+]>>[H]C(=O)[C@H](O)CC(=O)[O-].C[NH+](C)C.NC(=O)C1=CC=C[N+]([C@@H]2O[C@H](COP(=O)([O-])OP(=O)([O-])OC[C@H]3O[C@@H](N4C=NC5=C4N=CN=C5N)[C@H](O)[C@@H]3O)[C@@H](O)[C@H]2O)=C1.[H]O[H]
Status: approved, chemically balanced.
Cross-references: MetaCyc RXN-5921; KEGG R11875

Enzymes curated in Swiss-Prot (7 proteins, 4 organisms):
- Acinetobacter baumannii (strain ATCC 19606 / DSM 30007 / JCM 6841 / CCUG 19606 / CIP 70.34 / NBRC 109757 / NCIMB 12457 / NCTC 12156 / 81): cntA, Carnitine monooxygenase oxygenase subunit (D0C9N6; experimental; PMID:24591617); cntB, Carnitine monooxygenase reductase subunit (D0C9N8; experimental; PMID:24591617)
- Acinetobacter pittii (strain PHEA-2): yeaW, Carnitine monooxygenase oxygenase subunit (F0KFI5; experimental; PMID:8000862); yeaX, Carnitine monooxygenase reductase subunit (F0KFI7; experimental; PMID:8000862)
- Escherichia coli (strain K12): yeaW, Carnitine monooxygenase oxygenase subunit (P0ABR7; experimental; PMID:25440057); yeaX, Carnitine monooxygenase reductase subunit (P76254; experimental; PMID:25440057)
- Escherichia coli O157:H7: yeaW, Carnitine monooxygenase oxygenase subunit (P0ABR8; by sequence model)

Literature: PMID:39206375, PMID:25440057, PMID:36066069, PMID:32694223, PMID:24591617, PMID:29110324, PMID:33158989, PMID:8000862
